2-deoxy-D-ribose 1-phosphate degradation in Streptococcus equi subsp. equi (strain 4047)

Class: Carbohydrate degradation

Sub-pathway: D-glyceraldehyde 3-phosphate and acetaldehyde from 2-deoxy-alpha-D-ribose 1-phosphate
Step 1 of 2: Phosphopentomutase, gene deoB (SEQ_1355), UniProt C0M7X5, EC 5.4.2.7
  2-deoxy-alpha-D-ribose 1-phosphate = 2-deoxy-D-ribose 5-phosphate [RHEA:27658]
  alpha-D-ribose 1-phosphate = D-ribose 5-phosphate [RHEA:18793]
  Cofactors: Mn(2+)
  Location: Cytoplasm
  Function: Isomerase that catalyzes the conversion of deoxy-ribose 1-phosphate (dRib-1-P) and ribose 1-phosphate (Rib-1-P) to deoxy-ribose 5-phosphate (dRib-5-P) and ribose 5-phosphate (Rib-5-P), respectively.
  Evidence for the pathway: by sequence model
Step 2 of 2: Deoxyribose-phosphate aldolase, gene deoC (SEQ_1059), UniProt C0M9B0, EC 4.1.2.4
  2-deoxy-D-ribose 5-phosphate = D-glyceraldehyde 3-phosphate + acetaldehyde [RHEA:12821]
  Location: Cytoplasm
  Function: Catalyzes a reversible aldol reaction between acetaldehyde and D-glyceraldehyde 3-phosphate to generate 2-deoxy-D-ribose 5-phosphate.
  Evidence for the pathway: by sequence model
